Organism: Cryptosporidium parvum Iowa II
Source: Library of Apicomplexan Metabolic Pathways (LAMP)

Enzymes:
- Serine hydroxymethyltransferase; EC Number: 2.1.2.1; Gene id: cgd8_2580
- Serine hydroxymethyltransferase; EC Number: 2.1.2.1; Gene id: cgd8_2610
- Cysteine desulfurase; EC Number: 2.8.1.7; Gene id: cgd3_1020
- Cysteine desulfurase; EC Number: 2.8.1.7; Gene id: cgd4_3040
- Phosphatidylserine decarboxylase; EC Number: 4.1.1.65; Gene id: cgd3_2100
- Tryptophan synthase beta subunit; EC Number: 4.2.1.20; Gene id: cgd5_4560
- Alanine racemase; EC Number: 5.1.1.1; Gene id: cgd5_620

The pathway described above is: Pyridoxal phosphate dependent enzymes in C. parvum genome
